Pathway: adenosylcobalamin biosynthesis
Organism: Zymomonas mobilis subsp. mobilis (strain ATCC 31821 / ZM4 / CP4)

Class: Cofactor biosynthesis

Sub-pathway: precorrin-2 from uroporphyrinogen III
Step 1 of 1: Siroheme synthase, gene cysG (ZMO0006), UniProt Q5NRM4, EC 2.1.1.107, 1.3.1.76, 4.99.1.4
  uroporphyrinogen III + 2 S-adenosyl-L-methionine = precorrin-2 + 2 S-adenosyl-L-homocysteine + H(+) [RHEA:32459]
  precorrin-2 + NAD(+) = sirohydrochlorin + NADH + 2 H(+) [RHEA:15613]
  siroheme + 2 H(+) = sirohydrochlorin + Fe(2+) [RHEA:24360]
  Evidence for the pathway: by sequence model

Sub-pathway: sirohydrochlorin from precorrin-2
Step 1 of 1: Siroheme synthase, gene cysG (ZMO0006), UniProt Q5NRM4, EC 2.1.1.107, 1.3.1.76, 4.99.1.4
  uroporphyrinogen III + 2 S-adenosyl-L-methionine = precorrin-2 + 2 S-adenosyl-L-homocysteine + H(+) [RHEA:32459]
  precorrin-2 + NAD(+) = sirohydrochlorin + NADH + 2 H(+) [RHEA:15613]
  siroheme + 2 H(+) = sirohydrochlorin + Fe(2+) [RHEA:24360]
  Evidence for the pathway: by sequence model
